Cyanate hydrolysis

Functional roles, each with the reactions it catalyses.

Carbonic anhydrase (EC 4.2.1.1)
  H+ + H2CO3 <=> H2O + CO2 (rxn00102)
Carbonic anhydrase 2 (EC 4.2.1.1)
  H+ + H2CO3 <=> H2O + CO2 (rxn00102)
Cyanate hydratase (EC 4.2.1.104)
  H+ + H2CO3 + Cyanate => CO2 + Carbamate (rxn02529)
  H2O + Cyanate => Carbamate (rxn05063)
  2 H+ + Carbamate => CO2 + NH3 (rxn05064)
Cyanate transport protein CynX
  H+ [outside] + Cyanate [outside] <=> H+ [inside] + Cyanate [inside] (rxn10132)

Class: Nitrogen Metabolism